Ligand: Ntng1
Organism: Mus musculus
Protein name: Netrin-G1

Receptors in cell-cell communication lists:
Lrrc4c (Leucine-rich repeat-containing protein 4C): listed by Baccin 2020, Cain 2020, CellTalkDB, ConnectomeDB2025, LIANA mouse consensus, NicheNet v1, Skelly 2018; membrane ligand; curators' verdict: not expressed; PMID 14595443, 25411505